MNXR105818: Y+LAT2 Utilized transport

Reaction: L-leucine (MNXM1106761) [side 1] + Na(+) (MNXM27) [side 2] + L-isoleucine (MNXM728337) [side 2] = L-leucine (MNXM1106761) [side 2] + Na(+) (MNXM27) [side 1] + L-isoleucine (MNXM728337) [side 1]
Mass and charge balanced. Transport between compartments.
Compounds:
- L-leucine (MNXM1106761; chebi:57427), C6H13NO2, charge 0, SMILES CC(C)C[C@H]([NH3+])C(=O)[O-]
- Na(+) (MNXM27; chebi:29101), Na, charge 1, SMILES [Na+]
- L-isoleucine (MNXM728337; chebi:58045), C6H13NO2, charge 0, SMILES CC[C@H](C)[C@H]([NH3+])C(=O)[O-]

The same reaction in each source database:
- BiGG r1906 (Y+LAT2 Utilized transport): L-Isoleucine [cytosol] + Sodium [cytosol] + L-Leucine [extracellular] = L-Leucine [cytosol] + L-Isoleucine [extracellular] + Sodium [extracellular]
- VMH r1906: Sodium [extracellular] + L-isoleucine [extracellular] + L-leucine [cytosol] => Sodium [cytosol] + L-isoleucine [cytosol] + L-leucine [extracellular]
